Pathway figure: Giner and Ferris synthesis of cMEPP
Paper: Synthetic Routes to Methylerythritol Phosphate Pathway Intermediates and Downstream Isoprenoids. Sarah K Jarchow-Choy, et al. Curr Org Chem. 2014 Apr;18(8):1050-1072. PMC4082188, F20
